The Fatty Acid Binding Protein (FABP) Family (TC 8.A.33)

Transporter Classification Database family. Class 8: Accessory Factors Involved in Transport; subclass 8.A: Auxiliary transport proteins.

The fatty acid-binding protein (FABP) plays a role in the uptake of long-chain fatty acids (LCFA) and energy metabolism by eukaryotic cells. Infection of liver cells with chlamydia promotes fatty acid uptake by the infected cells, suggesting that LCFA may benefit chlamydial growth. Introduction of FABP into liver cells not only enhanced fatty acid uptake, but also increased chlamydial intravacuolar replication and maturation. The FABP-enhanced chlamydial intracellular growth was dependent on the host cell uptake of fatty acids. Thus, C. trachomatis can productively infect liver cells and utilize FABP-transported LCFA for its own biosynthesis (Wang et al., 2007).

Cytosolic FABP or lipocalin is ~130aas long with two hydrophobic peaks that could bind fatty acids and/or interact with membranes. The 3d-structure has been determined by X-ray crystalography and NMR. The protein binds stearic acid with highest affinity. Affinity decreases with decreasing chain length or introduction of unsaturation (Sugenthaler et al., 1994). FABP may function in keratinocyte differentiation.

The endocannabinoids (anandamide, AEA, and 2-arachidonoyl glycerol, 2-AG) are non-charged lipids that readily cross lipid membranes, but are water immiscible. The FABPs act as carriers to solubilize and transport endocannabinoids through the aqueous cytoplasm. The FABPs that function in this capacity include FABP1, FABP3, FABP5 and FABP7 (Murillo-Rodriguez et al. 2017).